Regulon: ArgR regulon
Species: Clostridium perfringens ATCC 13124
Database: RegPrecise 3
Biological process: Arginine biosynthesis
Effector: Arginine
Regulator family: ArgR
Regulator locus tag: CPF_2070
Regulog: ArgR - Clostridia-1
Regulator type: Transcription factor
Regulation mode: repressor
Size: 6 genes in 3 operons
Method: comparative genomics reconstruction; positions are relative to the first gene's start codon

Regulated operons:
Operon artP-artQ-artM
  Sites: ATGTATAAAAACACAA at -261 (score 4.6); TTGCATTTTTATTCAT at -77 (score 4.9); ATGTATAATTATTCAA at -56 (score 5.6)
  artP (CPF_0581): Arginine ABC transporter, substrate-binding protein
  artQ (CPF_0582): Arginine ABC transporter, permease protein
  artM (CPF_0583): Arginine ABC transporter, ATP-binding protein
Operon argG-argH
  Sites: TTGCATAAATATACTT at -72 (score 4.9); ATGTATAATTATTAAC at -52 (score 5)
  argG (CPF_0683): Argininosuccinate synthase (EC 6.3.4.5)
  argH (CPF_0682): Argininosuccinate lyase (EC 4.3.2.1)
Operon argT
  Site: TTGAATATTTATACAT at -117 (score 5.4)
  argT (CPF_2910): Predicted arginine uptake transporter
